ADGRV1 (G protein-coupled receptor 98)
Signalling relations curated in SPIKE. Organism: Homo sapiens.

- Downstream: ADGRV1 inhibits (-) ADCY6 [Michalski 2007, PMID 17567809]
- Downstream: ADGRV1 activates (+) WHRN [Michalski 2007, PMID 17567809]
- Downstream: ADGRV1 activates (+) VEZT [Michalski 2007, PMID 17567809]
- Downstream: ADGRV1 activates (+) USH2A [Michalski 2007, PMID 17567809]
- Interacts with: MYO7A (Y2H) [PMID 17567809]